Type: synthetic organic

Targets:
- BGT1 [Slc6a12] (inhibitor, inhibition, selective; pIC50 4.0; mouse; PMID 15550575)
- GAT1 [Slc6a1] (inhibitor, inhibition, selective; pIC50 5.4; mouse; PMID 15550575)

Ligand: LU32-176B